Relations of Homo sapiens L-kynurenine zwitterion in HumanCyc, through Pathway Commons
The pairs below are inferred automatically from reactions and complexes. Any citations are for those, not for the pair itself.

L-kynurenine zwitterion is used to produce kynurenic acid.